One subsystem of iNRG857_1313, a genome-scale metabolic model of Escherichia coli O83:H1 str. NRG 857C: 1 reaction and 1 gene.

1. Pseudouridylate synthase
   2 H+ + Alpha-D-Ribose 5-phosphate + Uracil → H2O + Pseudouridine 5 phosphate C9H11N2O9P  (cytosol)
   Genes: rluD

Subsystem: Translation